MNXR158673: Acetyl Coenzyme A C-Acyltransferase

Reaction: (15Z)-tetracosenoyl-CoA (MNXM1103643) + acetyl-CoA (MNXM1104266) = 3-Oxo-Hexacosenoyl Coenzyme A (MNXM1106080) + CoA (MNXM727276)
Not balanced or not checked.
Compounds:
- (15Z)-tetracosenoyl-CoA (MNXM1103643; chebi:74128), C45H76N7O17P3S, charge -4, SMILES CCCCCCCC/C=C\CCCCCCCCCCCCCC(=O)SCCNC(=O)CCNC(=O)[C@H](O)C(C)(C)COP(=O)([O-])OP(=O)([O-])OC[C@H]1O[C@@H](N2C=NC3=C2N=CN=C3N)[C@H](O)[C@@H]1OP(=O)([O-])[O-]
- acetyl-CoA (MNXM1104266; chebi:57288), C23H34N7O17P3S, charge -4, SMILES CC(=O)SCCNC(=O)CCNC(=O)[C@H](O)C(C)(C)COP(=O)([O-])OP(=O)([O-])OC[C@H]1O[C@@H](N2C=NC3=C2N=CN=C3N)[C@H](O)[C@@H]1OP(=O)([O-])[O-]
- 3-Oxo-Hexacosenoyl Coenzyme A (MNXM1106080; biggM:M00879)
- CoA (MNXM727276; chebi:57287), C21H32N7O16P3S, charge -4, SMILES CC(C)(COP(=O)([O-])OP(=O)([O-])OC[C@H]1O[C@@H](N2C=NC3=C2N=CN=C3N)[C@H](O)[C@@H]1OP(=O)([O-])[O-])[C@@H](O)C(=O)NCCC(=O)NCCS

The same reaction in each source database:
- BiGG HMR_3329 (Acetyl Coenzyme A C-Acyltransferase): Acetyl-CoA + Nervonyl coenzyme A = Coenzyme A + 3-Oxo-Hexacosenoyl Coenzyme A
